Relations of Homo sapiens glutathionyl-3-hydroxykynurenine glucoside in Recon X, through Pathway Commons
Pathway Commons derived these pairs by rule from the database's reactions. Any PMIDs belong to those reactions, and may not test the pair.

glutathionyl-3-hydroxykynurenine glucoside is produced from glutathionate(1-) [PMID 10409626].
glutathionyl-3-hydroxykynurenine glucoside is used to produce glutathionate(1-) [PMID 10409626].